Relations between molecules in a Homo sapiens pathway from PathBank.
The pairs below are inferred automatically from reactions and complexes. Any citations are for those, not for the pair itself.

ACAA2 catalyses a step that precedes the step catalysed by ACAT1 [PMID 676035, 3709573, 4721607, 7649996, 7775433, 7923814 and 14 more].
ACAT1 catalyses a step that precedes the step catalysed by ACAA2 [PMID 676035, 3597357, 3709573, 4062874, 4721607, 7649996 and 17 more]; ACACA [PMID 5725512, 17371050, 20952656]; ACOT12 [PMID 5725512, 17371050]; DLAT [PMID 2198287, 3174635, 5725512, 9045657, 16049940, 17371050 and 2 more].
ACOT12 catalyses a step that precedes the step catalysed by ACAT1 [PMID 5725512]; ACSS2 [PMID 6109001, 10843999, 11696000, 12623130, 15638818, 16423998 and 12 more]; DLAT.
ACSS2 catalyses a step that precedes the step catalysed by ACACA [PMID 7732023, 9099716, 10677481, 10843999, 12623130, 16854592 and 8 more]; ACOT12, PKLR.
Each of ACYP1, ALDH1B1 catalyses a step that precedes the step catalysed by ACSS2.
ALDH2 catalyses a step that precedes the step catalysed by ACSS2 [PMID 10631996, 10843999]; PC.
DLAT catalyses a step that precedes the step catalysed by ACACA, ACOT12; ACAT1 [PMID 2198287, 3174635, 5725512, 9045657, 16049940, 17371050 and 2 more].
DLD catalyses a step that precedes the step catalysed by PDHA1, PDHB.
GLO1 catalyses a step that precedes the step catalysed by GRHPR; HAGH [PMID 7684374, 8449929, 8550579, 9705294, 10508780, 15117945].
GRHPR catalyses a step that precedes the step catalysed by GLO1.
HAGH catalyses a step that precedes the step catalysed by GLO1, LDHA.
LDHA catalyses a step that precedes the step catalysed by MDH1, ME1; PC [PMID 6548474, 9927705, 15987839]; PKLR [PMID 1296212, 2440048, 3003500, 4762917, 4797019, 4822504 and 6 more].
LDHD catalyses a step that precedes the step catalysed by ME1, PC, PDHA1, PDHB.
MDH1 catalyses a step that precedes the step catalysed by LDHA; ME1 [PMID 1935931, 1993674, 2775751, 3052244, 6625603, 7757881 and 10 more]; PCK1 [PMID 2981716, 6625603, 8325643, 9933076, 13438893, 15565635 and 3 more].
ME1 catalyses a step that precedes the step catalysed by LDHA [PMID 1935931, 1993674, 1996957, 2440048, 3435492, 7757881 and 12 more]; LDHD [PMID 1993674, 11955284, 12127981]; MDH1; PC [PMID 1993674, 6548474]; PDHA1, PDHB [PMID 1993674, 12372595, 16436377]; PKLR [PMID 1296212, 1993674, 3003500, 4762917, 4797019, 4822504 and 4 more].
PC catalyses a step that precedes the step catalysed by MDH1, PCK1, PKLR.
PCK1 catalyses a step that precedes the step catalysed by MDH1; PKLR [PMID 1896471, 2040271, 2981716, 3126495, 8325643, 8967971 and 11 more].
PKLR catalyses a step that precedes the step catalysed by ACACA, ME1, PC, PCK1; LDHA [PMID 1896471, 1996957, 2040271, 2440048, 3126495, 3435492 and 12 more].
Coenzyme A is consumed under control of ACAA2, ACAT1, DLAT.
acetaldehyde is consumed under control of ALDH1B1 [PMID 18196, 4065146, 7779080, 10631996, 18983992, 18983993 and 3 more]; ALDH2 [PMID 18196, 4065146, 8512495, 8850269, 9273829, 10631996 and 17 more].
acetoacetyl-CoA is consumed under control of ACAA2, ACAT1, ACSS2.
acetyl dihydrogen phosphate is consumed under control of ACYP1.
acetyl-CoA is consumed under control of ACACA, ACOT12.
acetic acid is consumed under control of ACSS2 [PMID 10843999].
water is consumed under control of ALDH1B1, ALDH2, HAGH.
hydron is consumed under control of LDHA, MDH1, ME1.
ATP is consumed under control of ACACA, PC, PKLR.
(R)-S-lactoylglutathione is consumed under control of GLO1, HAGH.
NAD(+) is consumed under control of ALDH1B1, ALDH2, DLD, LDHA, MDH1.
Each of GTP, GDP is consumed under control of PCK1.
Each of adenosine 5'-monophosphate, diphosphate(4-), 5'-acetylphosphoadenosine is consumed under control of ACSS2.
Each of NADPH, NADP(+) is consumed under control of ME1.
carbon dioxide is consumed under control of ME1, PCK1.
ADP is consumed under control of PKLR.
glutathione is consumed under control of GLO1.
NADH is consumed under control of LDHA, MDH1.
methylglyoxal is consumed under control of GLO1 [PMID 7684374, 8449929, 9705294]; GRHPR.
(R)-lactaldehyde is consumed under control of GRHPR.
lipoamide is consumed under control of PDHA1, PDHB.
hydrogencarbonate is consumed under control of ACACA [PMID 7732023, 9099716, 10677481, 16854592, 17223360, 18455495 and 6 more]; PC [PMID 4826475, 6548474, 9585002, 9597748, 10229653, 12437512 and 4 more].
dihydrolipoamide is consumed under control of DLD [PMID 15355973].
(S)-lactaldehyde is consumed under control of AKR1B1.
oxaloacetic acid is consumed under control of MDH1, PCK1.
(S)-malic acid is consumed under control of MDH1, ME1.
pyruvic acid is consumed under control of LDHA, LDHD, ME1, PC, PDHA1, PDHB, PKLR.
(R)-lactic acid is consumed under control of LDHD.
(S)-lactic acid is consumed under control of LDHA.
phosphoenolpyruvic acid is consumed under control of PCK1, PKLR.
S(8)-acetyldihydrolipoamide is consumed under control of DLAT.
Each of Coenzyme A, S(8)-acetyldihydrolipoamide is used to produce acetyl-CoA, dihydrolipoamide.
acetaldehyde is used to produce acetic acid [PMID 224930, 10631996]; NADH, hydron.
acetoacetyl-CoA is used to produce 5'-acetylphosphoadenosine, ATP, acetaldehyde, acetyl-CoA.
acetyl dihydrogen phosphate is used to produce acetic acid.
acetyl-CoA is used to produce ADP, Coenzyme A, acetic acid, malonyl-CoA, phosphoric acid.
acetic acid is used to produce 5'-acetylphosphoadenosine.
water is used to produce (R)-lactic acid, NADH, acetic acid, glutathione, hydron.
hydron is used to produce (S)-lactic acid, (S)-malic acid, NAD(+), NADP(+).
ATP is used to produce ADP, malonyl-CoA, oxaloacetic acid, phosphate(3-), phosphoenolpyruvic acid, phosphoric acid.
(R)-S-lactoylglutathione is used to produce (R)-lactic acid, glutathione, hydron, methylglyoxal.
NAD(+) is used to produce NADH, acetic acid, hydron, lipoamide, oxaloacetic acid, pyruvic acid.
GTP is used to produce carbon dioxide, phosphoenolpyruvic acid; GDP [PMID 8774883, 11604548, 15780592, 17097148, 17604717, 18466115 and 2 more].
Each of adenosine 5'-monophosphate, diphosphate(4-) is used to produce 5'-acetylphosphoadenosine, ATP, acetaldehyde.
NADPH is used to produce (S)-malic acid, NADP(+).
carbon dioxide is used to produce (S)-malic acid, GTP, NADP(+), oxaloacetic acid.
ADP is used to produce ATP, pyruvic acid.
glutathione is used to produce (R)-S-lactoylglutathione.
NADH is used to produce (S)-lactic acid, (S)-malic acid, NAD(+).
methylglyoxal is used to produce (R)-S-lactoylglutathione; (R)-lactaldehyde [PMID 2296157, 9823300, 12071861, 15987839].
(R)-lactaldehyde is used to produce methylglyoxal [PMID 2296157, 15987839].
lipoamide is used to produce S(8)-acetyldihydrolipoamide.
hydrogencarbonate is used to produce ADP, malonyl-CoA, oxaloacetic acid, phosphate(3-), phosphoric acid.
GDP is used to produce GTP [PMID 9853756, 11752597, 17084085]; oxaloacetic acid.
dihydrolipoamide is used to produce NADH, hydron; lipoamide [PMID 15355973].
NADP(+) is used to produce NADPH, carbon dioxide, hydron, pyruvic acid.
(S)-lactaldehyde is used to produce propane-1,2-diol.
oxaloacetic acid is used to produce (S)-malic acid, GDP, NAD(+), carbon dioxide, phosphoenolpyruvic acid.
(S)-malic acid is used to produce NADH, NADPH, carbon dioxide, hydron, oxaloacetic acid, pyruvic acid.
pyruvic acid is used to produce (R)-lactic acid, (S)-lactic acid, (S)-malic acid, ADP, NAD(+), NADP(+), S(8)-acetyldihydrolipoamide, oxaloacetic acid, phosphate(3-), phosphoenolpyruvic acid.
5'-acetylphosphoadenosine is used to produce ATP, acetic acid.
(R)-lactic acid is used to produce pyruvic acid.
(S)-lactic acid is used to produce NADH, hydron, pyruvic acid.
phosphoenolpyruvic acid is used to produce ATP, GTP, oxaloacetic acid, pyruvic acid.
Each of ACAA2, ACAT1 controls production of acetyl-CoA.
ACACA controls production of ADP, malonyl-CoA, phosphoric acid.
ACOT12 controls production of Coenzyme A, acetic acid.
ACSS2 controls production of 5'-acetylphosphoadenosine, ATP, acetaldehyde, acetic acid.
ACYP1 controls production of acetic acid.
AKR1B1 controls production of propane-1,2-diol.
Each of ALDH1B1, ALDH2 controls production of NADH, acetic acid, hydron.
DLAT controls production of acetyl-CoA, dihydrolipoamide.
DLD controls production of NADH, hydron; lipoamide [PMID 15355973].
GLO1 controls production of (R)-S-lactoylglutathione, glutathione, methylglyoxal.
GRHPR controls production of (R)-lactaldehyde, methylglyoxal.
HAGH controls production of (R)-lactic acid, glutathione, hydron.
LDHA controls production of (S)-lactic acid, NAD(+), NADH, hydron, pyruvic acid.
LDHD controls production of (R)-lactic acid, pyruvic acid.
MDH1 controls production of (S)-malic acid, NAD(+), NADH, hydron, oxaloacetic acid.
ME1 controls production of (S)-malic acid, NADP(+), NADPH, carbon dioxide, hydron, pyruvic acid.
PC controls production of ADP, oxaloacetic acid, phosphate(3-).
PCK1 controls production of GDP, GTP, carbon dioxide, oxaloacetic acid, phosphoenolpyruvic acid.
Each of PDHA1, PDHB controls production of S(8)-acetyldihydrolipoamide.
PKLR controls production of ADP, ATP, phosphoenolpyruvic acid, pyruvic acid.
Coenzyme A reacts with S(8)-acetyldihydrolipoamide, acetoacetyl-CoA.
acetaldehyde reacts with NAD(+), water.
acetoacetyl-CoA reacts with adenosine 5'-monophosphate, diphosphate(4-).
acetyl-CoA reacts with ATP, hydrogencarbonate.
water reacts with (R)-S-lactoylglutathione, NAD(+).
hydron reacts with NADPH [PMID 11514595, 15972824]; NADH, carbon dioxide, oxaloacetic acid, pyruvic acid.
ATP reacts with hydrogencarbonate, pyruvic acid.
NAD(+) reacts with (S)-lactic acid, (S)-malic acid, dihydrolipoamide.
GTP reacts with oxaloacetic acid.
adenosine 5'-monophosphate reacts with diphosphate(4-).
NADPH reacts with carbon dioxide, pyruvic acid.
carbon dioxide reacts with GDP, phosphoenolpyruvic acid, pyruvic acid.
Each of ADP, GDP reacts with phosphoenolpyruvic acid.
glutathione reacts with methylglyoxal.
NADH reacts with oxaloacetic acid, pyruvic acid.
Each of lipoamide, hydrogencarbonate reacts with pyruvic acid.
NADP(+) reacts with (S)-malic acid.
diphosphate(4-) reacts with 5'-acetylphosphoadenosine.
Found in complexes with one another: PDHA1, PDHB [PMID 11752427, 11795479, 14681455, 19081061, 19240034, 24534072 and 1 more].

Genes (23): ACAA2, ACACA, ACAT1, ACOT12, ACSS2, ACYP1, AKR1B1, ALDH1B1, ALDH2, DLAT, DLD, GLO1, GRHPR, HAGH, LDHA, LDHD, MDH1, ME1, PC, PCK1, PDHA1, PDHB, PKLR
Small molecules (39): (R)-S-lactoylglutathione; (R)-lactaldehyde; (R)-lactic acid; (S)-lactaldehyde; (S)-lactic acid; (S)-malic acid; 5'-acetylphosphoadenosine; ADP; ATP; Coenzyme A; GDP; GTP; NAD(+); NADH; NADP(+); NADPH; S(8)-acetyldihydrolipoamide; acetaldehyde; acetic acid; acetoacetyl-CoA; acetyl dihydrogen phosphate; acetyl-CoA; adenosine 5'-monophosphate; carbon dioxide; dihydrolipoamide; diphosphate(4-); glutathione; hydrogencarbonate; hydron; lipoamide; malonyl-CoA; methylglyoxal; oxaloacetic acid; phosphate(3-); phosphoenolpyruvic acid; phosphoric acid; propane-1,2-diol; pyruvic acid; water

Pathway: Pyruvate Decarboxylase E1 Component Deficiency (PDHE1 Deficiency)